Regulated operon: ytjP
Species: Bacillus subtilis 168
Database: DBTBS 4.1

Genes
Genes Synonyms Direction Genome position Function COG ID
ytjP
- 3067420..3068811 COG0624E

Operon evidence: Genome analysis; upstream and downstream gene are on the opposite strand
Reference: Lapidus A, et al. (1997), Genbank AF008220

Promoters

No Data

Terminator

Terminator sequence Absolute position Position from stop codon Free energy [kcal/mol] Downstream of
TAAAAGGACCGGCTTCTGCTGAAGCCAGTCCTTTTTTTAAATAAAT
     >>>>>>>>>>>    <<<<<<<<<<<
3067392..3067417
3..28
-17.5
ytjP
